Reaction catalysed:
- NAD(+) + H2O = beta-nicotinamide D-ribonucleotide + AMP + 2 H(+)
- NADH + H2O = reduced beta-nicotinamide D-ribonucleotide + AMP + 2 H(+)
Rhea reactions: NAD(+) + H2O = beta-nicotinamide D-ribonucleotide + AMP + 2 H(+) (RHEA:11800); NADH + H2O = reduced beta-nicotinamide D-ribonucleotide + AMP + 2 H(+) (RHEA:48868)
Cofactors recorded on its proteins: Mg(2+) (127), Mn(2+) (107), Zn(2+) (103), Co(2+) (8), K(+) (8)
Pathways recorded on its proteins:
- Cofactor biosynthesis; FAD biosynthesis; FAD from FMN (8)

Swiss-Prot proteins (128 in 114 organisms):
- Actinobacillus succinogenes (strain ATCC 55618 / DSM 22257 / CCUG 43843 / 130Z): nudC (A6VQT1)
- Arabidopsis thaliana (Mouse-ear cress): NUDT10 (Q6NPD7), NUDT19 (Q94A82), NUDT1 (Q9CA40), NUDT2 (Q94B74), NUDT4 (Q9LE73), NUDT6 (Q9SJC4), NUDT7 (Q9SU14)
- Bos taurus (Bovine): NUDT12 (Q29RH3)
- Caenorhabditis briggsae: flad-1 (Q626I0)
- Caenorhabditis elegans: ndx-9 (Q19427)
- Chromobacterium violaceum (strain ATCC 12472 / DSM 30191 / JCM 1249 / CCUG 213 / NBRC 12614 / NCIMB 9131 / NCTC 9757 / MK): nudC (Q7NTZ8)
- Citrobacter koseri (strain ATCC BAA-895 / CDC 4225-83 / SGSC4696): nudC (A8AKS7)
- Cronobacter sakazakii (strain ATCC BAA-894) (Enterobacter sakazakii): nudC (A7MJ81)
- Danio rerio (Zebrafish) (Brachydanio rerio): flad1 (Q68EH8)
- Deinococcus radiodurans (strain ATCC 13939 / DSM 20539 / JCM 16871 / CCUG 27074 / LMG 4051 / NBRC 15346 / NCIMB 9279 / VKM B-1422 / R1): nudC (Q9RV62)
- Edwardsiella ictaluri (strain 93-146): nudC (C5BHE7)
- Enterobacter sp. (strain 638): nudC (A4W5B9)
- Erwinia tasmaniensis (strain DSM 17950 / CFBP 7177 / CIP 109463 / NCPPB 4357 / Et1/99): nudC (B2VG76)
- Escherichia coli (strain 55989 / EAEC): nudC (B7LA85)
- Escherichia coli (strain ATCC 8739 / DSM 1576 / NBRC 3972 / NCIMB 8545 / WDCM 00012 / Crooks): nudC (B1IUQ1)
- Escherichia coli (strain K12 / DH10B): nudC (B1XBZ9)
- Escherichia coli (strain K12 / MC4100 / BW2952): nudC (C5A0T7)
- Escherichia coli (strain K12): nudC (P32664)
- Escherichia coli (strain SE11): nudC (B6I5K7)
- Escherichia coli (strain SMS-3-5 / SECEC): nudC (B1LNU8)
- Escherichia coli (strain UTI89 / UPEC): nudC (Q1R5W2)
- Escherichia coli O127:H6 (strain E2348/69 / EPEC): nudC (B7UPF1)
- Escherichia coli O139:H28 (strain E24377A / ETEC): nudC (A7ZUL1)
- Escherichia coli O157:H7: nudC (Q8X6X7)
- Escherichia coli O157:H7 (strain EC4115 / EHEC): nudC (B5Z092)
- Escherichia coli O17:K52:H18 (strain UMN026 / ExPEC): nudC (B7NFT7)
- Escherichia coli O1:K1 / APEC: nudC (A1AIG7)
- Escherichia coli O45:K1 (strain S88 / ExPEC): nudC (B7MIY2)
- Escherichia coli O6:H1 (strain CFT073 / ATCC 700928 / UPEC): nudC (Q8FB75)
- Escherichia coli O6:K15:H31 (strain 536 / UPEC): nudC (Q0TA69)
- Escherichia coli O7:K1 (strain IAI39 / ExPEC): nudC (B7NRS9)
- Escherichia coli O8 (strain IAI1): nudC (B7M7Q5)
- Escherichia coli O81 (strain ED1a): nudC (B7N2J8)
- Escherichia coli O9:H4 (strain HS): nudC (A8A796)
- Escherichia fergusonii (strain ATCC 35469 / DSM 13698 / CCUG 18766 / IAM 14443 / JCM 21226 / LMG 7866 / NBRC 102419 / NCTC 12128 / CDC 0568-73): nudC (B7LUK6)
- Haemophilus influenzae (strain 86-028NP): nudC (Q4QNB3)
- Haemophilus influenzae (strain ATCC 51907 / DSM 11121 / KW20 / Rd): nudC (P44710)
- Haemophilus influenzae (strain PittEE): nudC (A5UA57)
- Haemophilus influenzae (strain PittGG): nudC (A5UGU3)
- Homo sapiens (Human): FLAD1 (Q8NFF5), NUDT12 (Q9BQG2), NUDT13 (Q86X67), NUDT6 (P53370)
- Klebsiella pneumoniae subsp. pneumoniae (strain ATCC 700721 / MGH 78578): nudC (A6TGQ3)
- Klebsiella variicola (strain 342) (Klebsiella pneumoniae): nudC (B5XYE2)
- Macaca fascicularis (Crab-eating macaque) (Cynomolgus monkey): NUDT12 (Q4R7L8)
- Mannheimia succiniciproducens (strain KCTC 0769BP / MBEL55E): nudC (Q65W71)
- Mesocricetus auratus (Golden hamster): FLAD1 (A0A1U8CC89)
- Mus musculus (Mouse): Flad1 (Q8R123), Nudt12 (Q9DCN1), Nudt13 (Q8JZU0), Nudt6 (Q8CH40)
- Mycobacterium bovis (strain ATCC BAA-935 / AF2122/97): nudC (Q7TX14)
- Mycobacterium bovis (strain BCG / Pasteur 1173P2): nudC (A1KNJ7)
- Mycobacterium bovis (strain BCG / Tokyo 172 / ATCC 35737 / TMC 1019): nudC (C1AGW8)
- Mycobacterium tuberculosis (strain ATCC 25177 / H37Ra): nudC (A5U7L9)
- Mycobacterium tuberculosis (strain ATCC 25618 / H37Rv): nudC (P9WIX5)
- Mycobacterium tuberculosis (strain CDC 1551 / Oshkosh): nudC (P9WIX4)
- Pasteurella multocida (strain Pm70): nudC (P57965)
- Pectobacterium atrosepticum (strain SCRI 1043 / ATCC BAA-672) (Erwinia carotovora subsp. atroseptica): nudC (Q6DAL8)
- Pectobacterium carotovorum subsp. carotovorum (strain PC1): nudC (C6DHS8)
- Photobacterium profundum (strain SS9): nudC (Q6LLW5)
- Photorhabdus laumondii subsp. laumondii (strain DSM 15139 / CIP 105565 / TT01) (Photorhabdus luminescens subsp. laumondii): nudC (Q7N961)
- Pongo abelii (Sumatran orangutan) (Pongo pygmaeus abelii): FLAD1 (Q5RCH4), NUDT12 (Q5RD76)
- Pseudomonas aeruginosa (strain ATCC 15692 / DSM 22644 / CIP 104116 / JCM 14847 / LMG 12228 / 1C / PRS 101 / PAO1): nudC (O86062)
- Pseudomonas aeruginosa (strain LESB58): nudC (B7VB54)
- Pseudomonas aeruginosa (strain UCBPP-PA14): nudC (Q02KW6)
- Pseudomonas entomophila (strain DSM 28517 / CCUG 61470 / CECT 7985 / L48): nudC (Q1IBF8)
- Pseudomonas fluorescens (strain ATCC BAA-477 / NRRL B-23932 / Pf-5): nudC (Q4KBL2)
- Pseudomonas fluorescens (strain Pf0-1): nudC (Q3KC83)
- Pseudomonas paraeruginosa (strain DSM 24068 / PA7) (Pseudomonas aeruginosa (strain PA7)): nudC (A6V6Z8)
- Pseudomonas putida (strain ATCC 47054 / DSM 6125 / CFBP 8728 / NCIMB 11950 / KT2440): nudC (Q88FQ8)
- Pseudomonas putida (strain ATCC 700007 / DSM 6899 / JCM 31910 / BCRC 17059 / LMG 24140 / F1): nudC (A5W1F2)
- Pseudomonas putida (strain GB-1): nudC (B0KMR5)
- Pseudomonas putida (strain W619): nudC (B1J6H6)
- Pseudomonas savastanoi pv. phaseolicola (strain 1448A / Race 6) (Pseudomonas syringae pv. phaseolicola (strain 1448A / Race 6)): nudC (Q48IH8)
- Pseudomonas syringae pv. syringae (strain B728a): nudC (Q4ZTN0)
- Pseudomonas syringae pv. tomato (strain ATCC BAA-871 / DC3000): nudC (Q882A9)
- Rattus norvegicus (Rat): Flad1 (D4A4P4), Nudt6 (P70563)
- Saccharomyces cerevisiae (strain ATCC 204508 / S288c) (Baker's yeast): NPY1 (P53164)
- Salmonella agona (strain SL483): nudC (B5F1H9)
- Salmonella choleraesuis (strain SC-B67): nudC (Q57H59)
- Salmonella dublin (strain CT_02021853): nudC (B5FQL1)
- Salmonella enteritidis PT4 (strain P125109): nudC (B5QYF1)
- Salmonella gallinarum (strain 287/91 / NCTC 13346): nudC (B5RFI8)
- Salmonella heidelberg (strain SL476): nudC (B4TCT5)
- Salmonella newport (strain SL254): nudC (B4T0Z8)
- Salmonella paratyphi A (strain AKU_12601): nudC (B5BJR5)
- Salmonella paratyphi A (strain ATCC 9150 / SARB42): nudC (Q5PKA4)
- Salmonella paratyphi B (strain ATCC BAA-1250 / SPB7): nudC (A9N0K8)
- Salmonella paratyphi C (strain RKS4594): nudC (C0Q2S8)
- Salmonella schwarzengrund (strain CVM19633): nudC (B4TQK6)
- Salmonella typhi: nudC (Q8Z328)
- Salmonella typhimurium (strain LT2 / SGSC1412 / ATCC 700720): nudC (Q9L9I5)
- Schizosaccharomyces pombe (strain 972 / ATCC 24843) (Fission yeast): SPBC1778.03c (Q9Y7J0)
- Shigella boydii serotype 18 (strain CDC 3083-94 / BS512): nudC (B2TWI3)
- Shigella boydii serotype 4 (strain Sb227): nudC (Q31U01)
- Shigella dysenteriae serotype 1 (strain Sd197): nudC (Q32AG9)
- Shigella flexneri: nudC (Q83IS3)
- Shigella flexneri serotype 5b (strain 8401): nudC (Q0SY04)
- Shigella sonnei (strain Ss046): nudC (Q3YUY8)
- Stutzerimonas stutzeri (strain A1501) (Pseudomonas stutzeri): nudC (A4VLQ5)
- Triticum aestivum (Wheat): NPP (D9YT79)
- Vibrio atlanticus (strain LGP32) (Vibrio splendidus (strain Mel32)): nudC (B7VM66)
- Vibrio cholerae serotype O1 (strain ATCC 39315 / El Tor Inaba N16961): nudC (Q9KV27)
- Vibrio cholerae serotype O1 (strain ATCC 39541 / Classical Ogawa 395 / O395): nudC (A5F3M9)
- Vibrio cholerae serotype O1 (strain M66-2): nudC (C3LR63)
- Vibrio parahaemolyticus serotype O3:K6 (strain RIMD 2210633): nudC (Q87KQ7)
- Vibrio vulnificus (strain CMCP6): nudC (Q8DD17)
- Xenopus laevis (African clawed frog): flad1 (Q6ING7)
- Yersinia enterocolitica serotype O:8 / biotype 1B (strain NCTC 13174 / 8081): nudC (A1JIJ0)
- Yersinia pestis: nudC (Q8ZAQ5)
- Yersinia pestis (strain Pestoides F): nudC (A4TS22)
- Yersinia pestis bv. Antiqua (strain Angola): nudC (A9R8D3)
- Yersinia pestis bv. Antiqua (strain Antiqua): nudC (Q1C1V1)
- Yersinia pestis bv. Antiqua (strain Nepal516): nudC (Q1CN68)
- Yersinia pseudotuberculosis serotype I (strain IP32953): nudC (Q66FP3)
- Yersinia pseudotuberculosis serotype IB (strain PB1/+): nudC (B2K122)
- Yersinia pseudotuberculosis serotype O:1b (strain IP 31758): nudC (A7FNH4)
- Yersinia pseudotuberculosis serotype O:3 (strain YPIII): nudC (B1JJK8)

This is EC 3.6.1.22, NAD(+) diphosphatase.
Other names: NADH pyrophosphatase; NADP pyrophosphatase; nicotinamide adenine dinucleotide pyrophosphatase
Class: Hydrolases (EC 3.-.-.-) > Acting on acid anhydrides (EC 3.6.-.-) > In phosphorus-containing anhydrides (EC 3.6.1.-)
Comments:
- This enzyme, described from plants, animals, and bacteria, can act on both reduced and oxidized forms of its substrate, although enzymes from different organisms have different preferences.
- Also acts on other dinucleotides, including NADP(H), FAD(H2), and the thionicotinamide analogs of NAD(+) and NADP(+).
